Disease: Vitelliform macular dystrophy
KEGG disease H00814
Category: Nervous system disease

Vitelliform macular dystrophy is characterized by autosomal dominant inheritance and autofluorescent deposits within and beneath the retinal pigment epithelium. The onset of Juvenile vitelliform macular dystrophy (VMD2) is less than 30 years of age in most cases, whereas the onset of Adult-onset vitelliform macular dystrophy (AVMD) is between 30 and 50 years accompanied by slowly progressive visual loss.

## Genes
* (VMD2/ AVMD/ ARB) BEST1 (bestrophin 1)
* (VMD3/ AVMD) PRPH2 (peripherin 2)
* (VMD4) IMPG1 (interphotoreceptor matrix proteoglycan 1)
* (VMD5) IMPG2 (interphotoreceptor matrix proteoglycan 2)

## Networks
* Cytoskeleton in neurons (nt06541)

## Parent group
* Macular dystrophy

## Subgroups
* Best disease / Juvenile vitelliform macular dystrophy (VMD2)
* Adult-onset vitelliform macular dystrophy (AVMD)
* Autosomal recessive bestrophinopathy (ARB)

## Classification
* Human diseases in ICD-11 classification > 09 Diseases of the visual system > Disorders of the eyeball posterior segment > Disorders of the retina > 9B70  Inherited retinal dystrophies
* Pathway-based classification of diseases > Cellular processes > nt06541  Cytoskeleton in neurons

## Cross-references
* ICD-11: 9B70
* MeSH: D057826
* OMIM: 153840 153700 608161 616151 616152 611809

## References
* Petrukhin K et al. Identification of the gene responsible for Best macular dystrophy. Nat Genet 19:241-7 (1998) PMID:9662395 [BEST1]
* Wells J et al. Mutations in the human retinal degeneration slow (RDS) gene can cause either retinitis pigmentosa or macular dystrophy. Nat Genet 3:213-8 (1993) PMID:8485576 [PRPH2]
* Manes G et al. Mutations in IMPG1 cause vitelliform macular dystrophies. Am J Hum Genet 93:571-8 (2013) PMID:23993198 [IMPG1]
* Meunier I et al. Frequency and clinical pattern of vitelliform macular dystrophy caused by mutations of interphotoreceptor matrix IMPG1 and IMPG2 genes. Ophthalmology 121:2406-14 (2014) PMID:25085631 [IMPG2]
